Stk11 (serine/threonine kinase 11)
Rattus norvegicus, PhosphoSitePlus kinase-substrate dataset

Notation: residue and position, then seven residues on each side, with modifiable residues in lower case

Substrates (3):
- Prkaa1 (protein kinase AMP-activated catalytic subunit alpha 1): T269 VDPMKRAtIKDIREH in Pkinase (in vitro, mouse kinase); T183 SDGEFLRtsCGSPNY in Pkinase (in vitro, mouse kinase); S496 AtPQRSGsISNYRSC in AdenylateSensor (in vitro, mouse kinase); T183 SDGEFLRtsCGSPNY in Pkinase (in vitro, human kinase)
- Prkaa2 (protein kinase AMP-activated catalytic subunit alpha 2): T258 VDPLKRAtIKDIREH in Pkinase (in vitro, mouse kinase); S491 STPQRSCsAAGLHRP in AdenylateSensor (in vitro, mouse kinase); T172 SDGEFLRtsCGSPNY in Pkinase (in vitro, mouse kinase)
- Sik1 (salt-inducible kinase 1): T182 KPGEPLStWCGsPPY in Pkinase (in vivo, human kinase)
